Organism: Homo sapiens

Receptors in cell-cell communication lists:
- CXCR2 (C-X-C chemokine receptor type 2): listed by Pavlicev 2017
- FUZ (Protein fuzzy homolog): listed by Pavlicev 2017

Ligand: GRO1